SynGO synapse annotation of Arhgap12
GO-CAM causal activity model. Organism: Rattus norvegicus.
Rationale: Figure 1d: GFP-ARHGAP12 was localized to dendritic spines of rat hippocampal CA1 pyramidal neurons. Figure 1e: double immunofluorescence labeling of ARHGAP12 and PSD-95 (DLG4) in hippocampi sections from a P20 rat showed partial co-localization.. Experimental description: M&M: "Rats were used at E18 or postnatal day 6 (P6) for primary neuronal cultures or organotypic hippocampal slices, respectively"

Annotated activities:
1. activity of Arhgap12 [cell-based assay, confocal microscopy, immunodetection assay, over expression analysis: PMID 26854232]
   occurs in: postsynapse (part of glutamatergic synapse (part of hippocampal formation)) [PMID 26854232]

Gene products: Arhgap12